3-amino-2,4-dihydroxybenzoylsulfanide (cpd48115) in ModelSEED biochemistry

formula C7H6NO3S, charge -1, mass 184.189; SMILES Nc1c(O)ccc(C(=O)[S-])c1O; InChIKey OOWSAVNPGLYCTL-UHFFFAOYSA-M

MetaCyc CPD-23569

Formed in:
- H2O + 3-amino-2,4-dihydroxybenzoyl-CoA + a thiocarboxylated [sulfur-carrier protein with a C-terminal Gly-Gly] <=> CoA + H+ + 3-amino-2,4-dihydroxybenzoylsulfanide + a sulfur-carrier protein with a C-terminal Gly-Gly (rxn57669)
Consumed in:
- platensicyl-CoA + 3-amino-2,4-dihydroxybenzoylsulfanide <=> CoA + thioplatensimycin (rxn58792)